Organism: Bos taurus
Source: CORUM
Cell line: heart muscle
Purification: far western blotting
Reference: PMID 12837546

Subunits (38):
- COXFA4 (cytochrome c oxidase associated subunit FA4): Cytochrome c oxidase subunit NDUFA4
- NDUFA1 (NADH:ubiquinone oxidoreductase subunit A1): NADH dehydrogenase [ubiquinone] 1 alpha subcomplex subunit 1
- NDUFA10 (NADH:ubiquinone oxidoreductase subunit A10): NADH dehydrogenase [ubiquinone] 1 alpha subcomplex subunit 10, mitochondrial
- NDUFA11 (NADH:ubiquinone oxidoreductase subunit A11): NADH dehydrogenase [ubiquinone] 1 alpha subcomplex subunit 11
- NDUFA12 (NADH:ubiquinone oxidoreductase subunit A12): NADH dehydrogenase [ubiquinone] 1 alpha subcomplex subunit 12
- NDUFA13 (NADH:ubiquinone oxidoreductase subunit A13): NADH dehydrogenase [ubiquinone] 1 alpha subcomplex subunit 13
- NDUFA2 (NADH:ubiquinone oxidoreductase subunit A2): NADH dehydrogenase [ubiquinone] 1 alpha subcomplex subunit 2
- NDUFA3 (NADH:ubiquinone oxidoreductase subunit A3): NADH dehydrogenase [ubiquinone] 1 alpha subcomplex subunit 3
- NDUFA5 (NADH:ubiquinone oxidoreductase subunit A5): NADH dehydrogenase [ubiquinone] 1 alpha subcomplex subunit 5
- NDUFA6 (NADH:ubiquinone oxidoreductase subunit A6): NADH dehydrogenase [ubiquinone] 1 alpha subcomplex subunit 6
- NDUFA7 (NADH:ubiquinone oxidoreductase subunit A7): NADH dehydrogenase [ubiquinone] 1 alpha subcomplex subunit 7
- NDUFA8 (NADH:ubiquinone oxidoreductase subunit A8): NADH dehydrogenase [ubiquinone] 1 alpha subcomplex subunit 8
- NDUFA9 (NADH:ubiquinone oxidoreductase subunit A9): NADH dehydrogenase [ubiquinone] 1 alpha subcomplex subunit 9, mitochondrial
- NDUFAB1 (NADH:ubiquinone oxidoreductase subunit AB1): Acyl carrier protein, mitochondrial
- NDUFB1 (NADH:ubiquinone oxidoreductase subunit B1): NADH dehydrogenase [ubiquinone] 1 beta subcomplex subunit 1
- NDUFB10 (NADH:ubiquinone oxidoreductase subunit B10): NADH dehydrogenase [ubiquinone] 1 beta subcomplex subunit 10
- NDUFB11 (NADH:ubiquinone oxidoreductase subunit B11): NADH dehydrogenase [ubiquinone] 1 beta subcomplex subunit 11, mitochondrial
- NDUFB2 (NADH:ubiquinone oxidoreductase subunit B2): NADH dehydrogenase [ubiquinone] 1 beta subcomplex subunit 2, mitochondrial
- NDUFB3 (NADH:ubiquinone oxidoreductase subunit B3): NADH dehydrogenase [ubiquinone] 1 beta subcomplex subunit 3
- NDUFB4 (NADH:ubiquinone oxidoreductase subunit B4): NADH dehydrogenase [ubiquinone] 1 beta subcomplex subunit 4
- NDUFB5 (NADH:ubiquinone oxidoreductase subunit B5): NADH dehydrogenase [ubiquinone] 1 beta subcomplex subunit 5, mitochondrial
- NDUFB6 (NADH:ubiquinone oxidoreductase subunit B6): NADH dehydrogenase [ubiquinone] 1 beta subcomplex subunit 6
- NDUFB7 (NADH:ubiquinone oxidoreductase subunit B7): NADH dehydrogenase [ubiquinone] 1 beta subcomplex subunit 7
- NDUFB8 (NADH:ubiquinone oxidoreductase subunit B8): NADH dehydrogenase [ubiquinone] 1 beta subcomplex subunit 8, mitochondrial
- NDUFB9 (NADH:ubiquinone oxidoreductase subunit B9): NADH dehydrogenase [ubiquinone] 1 beta subcomplex subunit 9
- NDUFC1 (NADH:ubiquinone oxidoreductase subunit C1): NADH dehydrogenase [ubiquinone] 1 subunit C1, mitochondrial
- NDUFC2 (NADH:ubiquinone oxidoreductase subunit C2): NADH dehydrogenase [ubiquinone] 1 subunit C2
- NDUFS1 (NADH:ubiquinone oxidoreductase core subunit S1): NADH-ubiquinone oxidoreductase 75 kDa subunit, mitochondrial
- NDUFS2 (NADH:ubiquinone oxidoreductase core subunit S2): NADH dehydrogenase [ubiquinone] iron-sulfur protein 2, mitochondrial
- NDUFS3 (NADH:ubiquinone oxidoreductase core subunit S3): NADH dehydrogenase [ubiquinone] iron-sulfur protein 3, mitochondrial
- NDUFS4 (NADH:ubiquinone oxidoreductase subunit S4): NADH dehydrogenase [ubiquinone] iron-sulfur protein 4, mitochondrial
- NDUFS5 (NADH:ubiquinone oxidoreductase subunit S5): NADH dehydrogenase [ubiquinone] iron-sulfur protein 5
- NDUFS6 (NADH:ubiquinone oxidoreductase subunit S6): NADH dehydrogenase [ubiquinone] iron-sulfur protein 6, mitochondrial
- NDUFS7 (NADH:ubiquinone oxidoreductase core subunit S7): NADH dehydrogenase [ubiquinone] iron-sulfur protein 7, mitochondrial
- NDUFS8 (NADH:ubiquinone oxidoreductase core subunit S8): NADH dehydrogenase [ubiquinone] iron-sulfur protein 8, mitochondrial
- NDUFV1 (NADH:ubiquinone oxidoreductase core subunit V1): NADH dehydrogenase [ubiquinone] flavoprotein 1, mitochondrial
- NDUFV2 (NADH:ubiquinone oxidoreductase core subunit V2): NADH dehydrogenase [ubiquinone] flavoprotein 2, mitochondrial
- NDUFV3 (NADH:ubiquinone oxidoreductase subunit V3): NADH dehydrogenase [ubiquinone] flavoprotein 3, mitochondrial

Complex: Respiratory chain complex I (nuclear encoded subunits), mitochondrial
Complex I is the first multiprotein complex of the OXPHOS system and participates in the formation of a proton gradient across the inner mitochondrial membrane coupled to transfer of electrons from NADH to ubiquinone.
Synonyms: NADH:ubiquinone oxidoreductase (EC 1.6.5.3) nuclear encoded subunits;
Functions: hydrogen transport; respiratory electron transport chain; mitochondrial inner membrane; oxidative phosphorylation; aerobic respiration
